N,N,N',N'-tetrakis(2-pyridylmethyl)ethylenediamine
Bos taurus, Comparative Toxicogenomics Database, MeSH C044387

Effects on cell and tissue processes:
- ADCYAP1 protein modified form promotes the reaction [N,N,N',N'-tetrakis(2-pyridylmethyl)ethylenediamine results in increased positive regulation of cytosolic calcium ion concentration], in Adrenal Medulla, Chromaffin Cells, Cells, Cultured (PMID 12183654)
- N,N,N',N'-tetrakis(2-pyridylmethyl)ethylenediamine inhibits the reaction [KNG1 protein modified form results in increased positive regulation of cytosolic calcium ion concentration], in Adrenal Medulla, Chromaffin Cells, Cells, Cultured (PMID 12183654)
